Iron-sulfur experimental (SEED subsystem)

Functional roles, each with the reactions it catalyses.

Glutamate synthase [NADPH] large chain (EC 1.4.1.13)
  NADP + 2 L-Glutamate <=> NADPH + 2-Oxoglutarate + L-Glutamine + H+ (rxn00085)
Glutamate synthase [NADPH] small chain (EC 1.4.1.13)
  NADP + 2 L-Glutamate <=> NADPH + 2-Oxoglutarate + L-Glutamine + H+ (rxn00085)
Pyruvate formate-lyase activating enzyme (EC 1.97.1.4)
  Acetyl-CoA + Formate <=> CoA + Pyruvate (rxn00157)
L-serine dehydratase (EC 4.3.1.17)
  L-Serine => NH3 + Pyruvate (rxn00165)
Formate dehydrogenase N beta subunit (EC 1.2.1.2)
  NAD + Formate <=> NADH + CO2 (rxn00371)
  Formate [inside] + 3 H+ [inside] + Ubiquinone-8 [inside] => CO2 [inside] + 2 H+ [outside] + Ubiquinol-8 [inside] (rxn10114)
Formate dehydrogenase O beta subunit (EC 1.2.1.2)
  NAD + Formate <=> NADH + CO2 (rxn00371)
  Formate [inside] + 3 H+ [inside] + Ubiquinone-8 [inside] => CO2 [inside] + 2 H+ [outside] + Ubiquinol-8 [inside] (rxn10114)
Formate dehydrogenase chain D (EC 1.2.1.2)
  NAD + Formate <=> NADH + CO2 (rxn00371)
Sulfite reductase [NADPH] hemoprotein beta-component (EC 1.8.1.2)
  3 NADPH + 3 H+ + Sulfite => 3 H2O + 3 NADP + H2S (rxn00623)
Fumarate hydratase class I, aerobic (EC 4.2.1.2)
  L-Malate <=> H2O + Fumarate (rxn00799)
Fumarate hydratase class I, anaerobic (EC 4.2.1.2)
  L-Malate <=> H2O + Fumarate (rxn00799)
Succinate dehydrogenase iron-sulfur protein (EC 1.3.99.1)
  Fumarate + FADH2 => FAD + Succinate (rxn00288)
  Fumarate + Menaquinol 8 => Succinate + Menaquinone 8 (rxn08527)
  Fumarate + 2-Demethylmenaquinol 8 <=> Succinate + 2-Demethylmenaquinone 8 (rxn08528)
  Succinate + Ubiquinone-8 => Fumarate + Ubiquinol-8 (rxn09272)
  FADH2 + Ubiquinone-8 => FAD + Ubiquinol-8 (rxn10126)
Dihydroxy-acid dehydratase (EC 4.2.1.9)
  2,3-Dihydroxy-isovalerate => H2O + 3-Methyl-2-oxobutanoate (rxn00898)
  2,3-Dihydroxy-3-methylvalerate => H2O + 3MOP (rxn03437)
Aconitate hydratase (EC 4.2.1.3)
  Citrate <=> Isocitrate (rxn00973)
  Citrate <=> H2O + cis-Aconitate (rxn00974)
  Isocitrate <=> H2O + cis-Aconitate (rxn01388)
Aconitate hydratase 2 (EC 4.2.1.3)
  Citrate <=> Isocitrate (rxn00973)
  Citrate <=> H2O + cis-Aconitate (rxn00974)
  Isocitrate <=> H2O + cis-Aconitate (rxn01388)
Phosphogluconate dehydratase (EC 4.2.1.12)
  6-Phospho-D-gluconate => H2O + 2-Keto-3-deoxy-6-phosphogluconate (rxn01477)
3-isopropylmalate dehydratase large subunit (EC 4.2.1.33)
  2-Isopropylmalate <=> H2O + 2-Isopropylmaleate (rxn02789)
  3-Isopropylmalate <=> H2O + 2-Isopropylmaleate (rxn02811)
3-phenylpropionate dioxygenase ferredoxin subunit
  NADH + O2 + H+ + Phenylpropanoate => NAD + cis-3-(3-carboxyethyl)-3,5-cyclohexadiene-1,2-diol (rxn04597)
Coproporphyrinogen III oxidase, oxygen-independent (EC 1.3.99.22)
  2 S-Adenosyl-L-methionine + CoproporphyrinogenIII <=> 2 CO2 + 2 L-Methionine + ProtoporphyrinogenIX + 2 5'-Deoxyadenosine (rxn04704)
Biotin synthase (EC 2.8.1.6)
  S-Adenosyl-L-methionine + S + Dethiobiotin => L-Methionine + H+ + BIOT + 5'-Deoxyadenosine (rxn08180)
Cysteine desulfurase (EC 2.8.1.7)
  ATP + L-Tyrosine + L-Cysteine + 1-deoxy-D-xylulose5-phosphate => H2O + CO2 + PPi + AMP + L-Alanine + H+ + 4-Methyl-5--2-phosphoethyl-thiazole + 4-Hydroxy-benzylalcohol (rxn09310)
Thiazole biosynthesis protein ThiH
  ATP + L-Tyrosine + L-Cysteine + 1-deoxy-D-xylulose5-phosphate => H2O + CO2 + PPi + AMP + L-Alanine + H+ + 4-Methyl-5--2-phosphoethyl-thiazole + 4-Hydroxy-benzylalcohol (rxn09310)
Hydroxymethylpyrimidine phosphate synthase ThiC
  H2O + AIR <=> 0.5 O2 + Phosphate + H+ + Glycolaldehyde + Toxopyrimidine (rxn09997)
Anaerobic glycerol-3-phosphate dehydrogenase subunit B (EC 1.1.5.3)
  Glycerone-phosphate + FADH2 => FAD + Glycerol-3-phosphate (rxn00616)
  Glycerol-3-phosphate + Ubiquinone-8 => Glycerone-phosphate + Ubiquinol-8 (rxn08556)
  Glycerol-3-phosphate + Menaquinone 8 <=> Glycerone-phosphate + Menaquinol 8 (rxn08557)
  Glycerol-3-phosphate + 2-Demethylmenaquinone 8 <=> Glycerone-phosphate + 2-Demethylmenaquinol 8 (rxn08558)
Quinolinate synthetase (EC 4.1.99.-)
  Glycerone-phosphate + Iminoaspartate => 2 H2O + Phosphate + H+ + Quinolinate (rxn02988)
Dihydroorotate dehydrogenase electron transfer subunit (EC 1.3.3.1)
  S-Dihydroorotate + Ubiquinone-8 => Orotate + Ubiquinol-8 (rxn08335)
  S-Dihydroorotate + Menaquinone 8 <=> Orotate + Menaquinol 8 (rxn08336)
Ferredoxin-type protein NapG (periplasmic nitrate reductase)
  H+ [outside] + Nitrate [inside] + Ubiquinol-8 [inside] <=> H2O [inside] + Nitrite [inside] + Ubiquinone-8 [inside] (rxn10120)
Periplasmic nitrate reductase precursor (EC 1.7.99.4)
  H+ [outside] + Nitrate [inside] + Ubiquinol-8 [inside] <=> H2O [inside] + Nitrite [inside] + Ubiquinone-8 [inside] (rxn10120)
  H+ [outside] + Nitrate [inside] + Menaquinol 8 [inside] => H2O [inside] + Nitrite [inside] + Menaquinone 8 [inside] (rxn10121)
Polyferredoxin NapH (periplasmic nitrate reductase)
  H+ [outside] + Nitrate [inside] + Ubiquinol-8 [inside] <=> H2O [inside] + Nitrite [inside] + Ubiquinone-8 [inside] (rxn10120)
Respiratory nitrate reductase alpha chain (EC 1.7.99.4)
  H+ [outside] + Nitrate [inside] + Ubiquinol-8 [inside] <=> H2O [inside] + Nitrite [inside] + Ubiquinone-8 [inside] (rxn10120)
  H+ [outside] + Nitrate [inside] + Menaquinol 8 [inside] => H2O [inside] + Nitrite [inside] + Menaquinone 8 [inside] (rxn10121)
Respiratory nitrate reductase beta chain (EC 1.7.99.4)
  H+ [outside] + Nitrate [inside] + Ubiquinol-8 [inside] <=> H2O [inside] + Nitrite [inside] + Ubiquinone-8 [inside] (rxn10120)
  H+ [outside] + Nitrate [inside] + Menaquinol 8 [inside] => H2O [inside] + Nitrite [inside] + Menaquinone 8 [inside] (rxn10121)
Anaerobic dimethyl sulfoxide reductase chain A (EC 1.8.99.-)
  DMSO + Menaquinol 8 => H2O + Methyl sulfide + Menaquinone 8 (rxn08354)
  DMSO + 2-Demethylmenaquinol 8 => H2O + Methyl sulfide + 2-Demethylmenaquinone 8 (rxn08356)
  H+ + (CH3)3NO + Menaquinol 8 => H2O + (CH3)3N + Menaquinone 8 (rxn09313)
  H+ + (CH3)3NO + 2-Demethylmenaquinol 8 => H2O + (CH3)3N + 2-Demethylmenaquinone 8 (rxn09315)
Anaerobic dimethyl sulfoxide reductase chain B (EC 1.8.99.-)
  DMSO + Menaquinol 8 => H2O + Methyl sulfide + Menaquinone 8 (rxn08354)
  DMSO + 2-Demethylmenaquinol 8 => H2O + Methyl sulfide + 2-Demethylmenaquinone 8 (rxn08356)
  H+ + (CH3)3NO + Menaquinol 8 => H2O + (CH3)3N + Menaquinone 8 (rxn09313)
  H+ + (CH3)3NO + 2-Demethylmenaquinol 8 => H2O + (CH3)3N + 2-Demethylmenaquinone 8 (rxn09315)
Uptake hydrogenase small subunit precursor (EC 1.12.99.6)
  2 H+ [inside] + H2 [inside] + 2-Demethylmenaquinone 8 [inside] => 2 H+ [outside] + 2-Demethylmenaquinol 8 [inside] (rxn10117)
  2 H+ [inside] + H2 [inside] + Ubiquinone-8 [inside] => 2 H+ [outside] + Ubiquinol-8 [inside] (rxn10118)
  2 H+ [inside] + H2 [inside] + Menaquinone 8 [inside] => 2 H+ [outside] + Menaquinol 8 [inside] (rxn10119)
Formate hydrogenlyase subunit 2
  2 H+ [inside] + H2 [inside] + Ubiquinone-8 [inside] => 2 H+ [outside] + Ubiquinol-8 [inside] (rxn10118)
Formate hydrogenlyase subunit 7
  2 H+ [inside] + H2 [inside] + Ubiquinone-8 [inside] => 2 H+ [outside] + Ubiquinol-8 [inside] (rxn10118)
NADH-ubiquinone oxidoreductase chain B (EC 1.6.5.3)
  NADH [inside] + 4.5 H+ [inside] + Ubiquinone-8 [inside] => NAD [inside] + 3.5 H+ [outside] + Ubiquinol-8 [inside] (rxn10122)
NADH-ubiquinone oxidoreductase chain E (EC 1.6.5.3)
  NADH [inside] + 4.5 H+ [inside] + Ubiquinone-8 [inside] => NAD [inside] + 3.5 H+ [outside] + Ubiquinol-8 [inside] (rxn10122)
NADH-ubiquinone oxidoreductase chain F (EC 1.6.5.3)
  NADH [inside] + 4.5 H+ [inside] + Ubiquinone-8 [inside] => NAD [inside] + 3.5 H+ [outside] + Ubiquinol-8 [inside] (rxn10122)
NADH-ubiquinone oxidoreductase chain G (EC 1.6.5.3)
  NADH [inside] + 4.5 H+ [inside] + Ubiquinone-8 [inside] => NAD [inside] + 3.5 H+ [outside] + Ubiquinol-8 [inside] (rxn10122)
NADH-ubiquinone oxidoreductase chain I (EC 1.6.5.3)
  NADH [inside] + 4.5 H+ [inside] + Ubiquinone-8 [inside] => NAD [inside] + 3.5 H+ [outside] + Ubiquinol-8 [inside] (rxn10122)

Class: Experimental Subsystems